Organism: Escherichia coli K-12 MG1655
Source: ECMDB

## Proteins
Bifunctional protein putA (putA, b1014, P09546); Gamma-glutamyl phosphate reductase (proA, b0243, P07004); Glutamate 5-kinase (proB, b0242, P0A7B5); Glutamate/aspartate periplasmic-binding protein (gltI, b0655, P37902); Glutamate/aspartate transport ATP-binding protein gltL (gltL, b0652, P0AAG3); Glutamate/aspartate transport system permease protein gltJ (gltJ, b0654, P0AER3); Glutamate/aspartate transport system permease protein gltK (gltK, b0653, P0AER5); Pyrroline-5-carboxylate reductase (proC, b0386, P0A9L8)

## Metabolites
ADP; Adenosine triphosphate; Hydrogen ion; L-D-1-Pyrroline-5-carboxylic acid; L-Glutamate; L-Glutamic acid 5-phosphate; L-Glutamic-gamma-semialdehyde; L-Proline; NAD; NADH; NADP; NADPH; Phosphate; Ubiquinol-1; Ubiquinone-1; Water; γ-L-glutamyl 5-phosphate

Pathway: proline metabolism (PW000794)